Target: SPRY1
Organism: Homo sapiens
Identifier: O43609
Protein name: Protein sprouty homolog 1

Regulation collected from pathway and interaction resources:
- GRB2 (Growth factor receptor-bound protein 2) activates SPRY1 [CA1, Cui2007, HPRD, SPIKE; PMID 15031289, 12402043, 16893902]
- PTPN11 (Tyrosine-protein phosphatase non-receptor type 11) inhibits SPRY1 [CA1, Cui2007, DEPOD, SIGNOR, Wang; PMID 15031289, 16481357]
- SH3KBP1 (SH3 domain-containing kinase-binding protein 1) inhibits SPRY1 [CA1, Cui2007, Wang; PMID 15031289]
- HIF1A (Hypoxia-inducible factor 1-alpha) regulates transcription of SPRY1 [HTRIdb, JASPAR, PAZAR, DoRothEA confidence C; PMID 19828020, 21447827]
- AR (Androgen receptor) regulates transcription of SPRY1 [HTRIdb; PMID 20610535]
- EGR1 (Early growth response protein 1) induces transcription of SPRY1 [ExTRI, HOCOMOCO, NTNU.Curated, PAZAR, TRRUST, DoRothEA confidence A; PMID 21826097]
- EGR3 (Early growth response protein 3) induces transcription of SPRY1 [TRRUST, DoRothEA confidence D; PMID 21826097]
- EPAS1 (Endothelial PAS domain-containing protein 1) regulates transcription of SPRY1 [PAZAR; PMID 20061373]
- FOXP3 (Forkhead box protein P3) regulates transcription of SPRY1 [HTRIdb; PMID 20554955]
- WT1 (Wilms tumor protein) induces transcription of SPRY1 [ExTRI, NTNU.Curated; PMID 12882970]
- ZBTB7A (Zinc finger and BTB domain-containing protein 7A) represses transcription of SPRY1 [ExTRI, NTNU.Curated; PMID 23355454]
- hsa-miR-21* targets the mRNA of SPRY1 [miRTarBase, ncRDeathDB; PMID 32632603, 32634115, 20560046]
- hsa-miR-21 targets the mRNA of SPRY1 [miR2Disease, ncRDeathDB; PMID 20560046]
- Binding partners, no direction known: ADAM12 [HuRI, IntAct; PMID 32296183]; CREB5 [HuRI, IntAct; PMID 25416956, 32296183]; GEMIN4 [HINT, HPRD, HuRI, InnateDB, IntAct; PMID 12869526, 21988832, 32296183]; HOXA1 [HuRI, IntAct; PMID 25416956, 32296183]; KRTAP10-7 [HuRI, IntAct; PMID 25416956, 32296183]; KRTAP10-8 [HuRI, IntAct; PMID 25416956, 32296183]; KRTAP10-9 [HuRI, IntAct; PMID 25416956, 32296183]; LCE2D [HuRI, IntAct; PMID 25416956, 31515488, 32296183]; LCE3A [HuRI, IntAct; PMID 32296183]; LCE3D [HuRI, IntAct; PMID 32296183]; MDFI [HuRI, IntAct; PMID 25416956, 32296183]; MEOX2 [HuRI, IntAct; PMID 25416956, 31515488]; NOTCH2NLA [HuRI, IntAct; PMID 25416956, 31515488]; ZNF23 [HuRI, IntAct; PMID 32296183]

Intercellular roles and location: intracellular, transmembrane
SIGNOR pathways: Noonan syndrome
NetPath pathways: Epidermal growth factor receptor (EGFR)